MetaCyc pathway: 4-hydroxyphenylpyruvate biosynthesis

1 reaction in ModelSEED biochemistry, ordered through shared intermediates.

1. rxn00527 | L-tyrosine:2-oxoglutarate aminotransferase | 2-Oxoglutarate + L-Tyrosine <=> L-Glutamate + p-hydroxyphenylpyruvate | EC 2.6.1.1, 2.6.1.5, 2.6.1.57, 2.6.1.9; dG'0 0.1 +/- 0.0 kcal/mol (openTECR)

Classes: Plastoquinol Biosynthesis; 4-Hydroxybenzoate Biosynthesis; (S)-reticuline biosynthesis; L-tyrosine Degradation; L-tyrosine Biosynthesis; Rosmarinate Biosynthesis; Quinone Secondary Metabolite Biosynthesis; Cinnamate Biosynthesis; Isoquinoline and Benzylisoquinoline Alkaloid Biosynthesis; Aromatic Compound Biosynthesis; Quinol and Quinone Biosynthesis; Proteinogenic Amino Acid Biosynthesis; Amino Acid Biosynthesis; Proteinogenic Amino Acid Degradation; Amino Acid Degradation; Alkaloid Biosynthesis; Nitrogen-Containing Secondary Compound Biosynthesis; Cofactor, Prosthetic Group, Electron Carrier, and Vitamin Biosynthesis; Phenylpropanoid Derivative Biosynthesis; Degradation/Utilization/Assimilation; Secondary Metabolite Biosynthesis

Contained in: atromentin biosynthesis; L-tyrosine biosynthesis I; L-tyrosine degradation II; L-tyrosine degradation IV (to 4-methylphenol); L-tyrosine degradation I; superpathway of plastoquinol biosynthesis; L-tyrosine degradation III; 4-hydroxybenzoate biosynthesis I (eukaryotes); L-tyrosine degradation V (Stickland reaction); (S)-reticuline biosynthesis I; superpathway of L-tyrosine biosynthesis; rosmarinic acid biosynthesis I